Butyrlfentanyl
KEGG compound C22760
Also called: N-(1-Phenethylpiperidin-4-yl)-N-phenylbutanamide; N-Phenyl-N-[1-(2-phenylethyl)-4-piperidinyl]butanamide

## Properties
Formula: C23H30N2O
Exact mass: 350.2358
Mol weight: 350.50

## Classification
Narcotics and psychotropics in Japan [br08308.html] > Narcotics by Cabinet Order Article 1 (163 substances)

## Cross-references
CAS: 1169-70-6
PubChem: 497620115
